Curated chemical-gene interactions, Comparative Toxicogenomics Database
Organism: Sus scrofa

Effects on cell and tissue processes:
- [bisphenol A affects amino acid metabolic process] which results in decreased abundance of the compound, in Endometrium, Cells, Cultured, Organoids (PMID 38848930)
- [bisphenol A affects amino acid metabolic process] which results in decreased secretion of the compound, in Endometrium, Cells, Cultured, Organoids, Extracellular Fluid (PMID 38848930)
- [deoxynivalenol affects amino acid metabolic process] which affects the abundance of the compound, in Jejunum, Enterocytes, Cell Line (PMID 37257635)

Compound: Tyrosine (MeSH D014443)
